mesaconitine
Canis lupus familiaris, Comparative Toxicogenomics Database, MeSH C019470

Interactions in context:
- ABCB1 protein results in increased transport of mesaconitine (PMID 23200901)
- [3-(6-isobutyl-9-methoxy-1,4-dioxo-1,2,3,4,6,7,12,12a-octahydropyrazino(1',2'-1,6)pyrido(3,4-b)indol-3-yl)propionic acid tert-butyl ester results in decreased activity of ABCG2 protein] which results in decreased transport of mesaconitine (PMID 23200901)
